cathenamine + H(+) = 4,21-dehydrogeissoschizine
Rhea reaction RHEA:72711

Left side:
- cathenamine: CHEBI:3472; formula C21H22N2O3, charge 0; SMILES COC(=O)C1=CO[C@@H](C)C2=CN3CCc4c([nH]c5ccccc45)[C@@H]3C[C@H]12
- H(+) [hydron]: CHEBI:15378; formula H, charge 1; SMILES [H+]
Right side:
- 4,21-dehydrogeissoschizine: CHEBI:17294; formula C21H23N2O3, charge 1; SMILES C/C=C1/C=[N+]2CCc3c([nH]c4ccccc34)[C@@H]2C[C@@H]1/C(=C/O)C(=O)OC
Reaction SMILES (left to right): [H][C@]12C[C@@]3([H])C4=C(CCN3C=C1[C@H](C)OC=C2C(=O)OC)C1=C(/C=C\C=C/1)N4.[H+]>>[H][C@@]12C[C@]([H])(/C(=C/O)C(=O)OC)/C(=C\C)C=[N+]1CC/C1=C\2NC2=C1C=CC=C2
Status: approved, chemically balanced.
Cross-references: KEGG R05846; MetaCyc RXN-19979
Comment: This reaction can occur spontaneously

Literature: PMID:29147812
